# 3,5-diiodo-L-tyrosine
Type: small molecule
Organism: Homo sapiens
Identifier: CHEBI:15768

Targets:
1. 3,5-diiodo-L-tyrosine (small molecule) up-regulates the quantity of 3,3',5'-triiodothyronine (small molecule) as its precursor. PMID 28153798
2. 3,5-diiodo-L-tyrosine (small molecule) up-regulates the quantity of L-alanine zwitterion (small molecule) as its precursor. PMID 28153798
3. 3,5-diiodo-L-tyrosine (small molecule) up-regulates the quantity of L-thyroxine (small molecule) as its precursor. PMID 28153798
4. 3,5-diiodo-L-tyrosine (small molecule) up-regulates the quantity of L-tyrosine zwitterion (small molecule) as its precursor. PMID 28153798
5. 3,5-diiodo-L-tyrosine (small molecule) up-regulates the quantity of iodide (small molecule) as its precursor. PMID 28153798